Pathway figure: Dysregulation of mitochondrial homeostasis regulates the progression of atherosclerosis
Paper: Mitochondrial homeostasis: the central hub governing the progression of atherosclerosis. Hao Liu, et al. Precis Clin Med. 2026 Jun;9(2). PMC13070710, F7
Text mining of the figure suggests these Homo sapiens genes: OPA1, MFN2, MFN1, BAX, TLR9, IL6, CGAS, NLRP3, GSDMD, AIM2, ICAM1, VCAM1

Caption: Dysregulation of mitochondrial homeostasis regulates the progression of atherosclerosis. This figure illustrates how mitochondrial metabolic imbalance, mitochondrial dynamics dysregulation, and calcium (Ca²⁺) homeostasis disruption induce mitochondrial content release, innate immune receptor activation, and pro-inflammatory responses through multiple molecular pathways, thereby regulating the progression of atherosclerosis. Left section—healthy mitochondria and physiological homeostasis—depicts the dynamic balance of healthy mitochondria (balanced fusion/fission), maintained by mitochondrial fusion proteins 1 (OPA1) and MFN1/2, while mitochondrial fission is regulated by DRP1. Intracellular Ca²⁺ is maintained at normal levels (normal Ca²⁺), and the TCA cycle and OXPHOS operate normally, sustaining energy and metabolic homeostasis. Mid-left section—inducing factors and mitochondrial damage. oxLDL and other mitochondrial stressors cause excessive activation of DRP1, leading to excessive DRP1-mediated fission and mitochondrial fragmentation. Concurrently, Ca²⁺ homeostasis disruption is characterized by abnormal Ca²⁺ influx/accumulation between mitochondria and the cytoplasm, resulting in decreased mitochondrial membrane potential, impairment of key TCA cycle enzymes, metabolic imbalance (TCA cycle breakdown), and increased ROS production. Metabolic imbalance is also accompanied by the accumulation of metabolites (e.g. succinate) and insufficient adenosine triphosphate (ATP) generation. Alteration of mitochondrial membrane permeability and content release occurs when OMM proteins Bcl-2-associated X protein (BAX)/Bcl-2 homologous antagonist/killer (BAK) mediate MOMP; the opening of VDAC1 and mPTP facilitates the release of mtDNA, cardiolipin, cytochrome c, and other mitochondrial contents into the cytoplasm or endosomes. GSDMD forms membrane pores that mediate cytoplasmic content release and trigger programmed inflammatory cell death (pyroptosis). These events are accompanied by elevated ROS levels, amplifying intracellular inflammatory signals. Mid-right section—innate immune pathways activated by mtDNA and other mitochondrial damage-associated molecules: cGAS recognizes cytoplasmic mtDNA, synthesizes cyclic GMP-AMP (cGAMP), and activates STING, which in turn recruits and activates TBK1 and interferon regulatory factor 3 (IRF3), inducing type I IFNs, IFN-β, and pro-inflammatory cytokines such as IL-6. TLR9 recognizes mtDNA fragments in endosomes, activates NF-κB, and promotes the expression and release of pro-inflammatory cytokines including IL-6, tumor necrosis factor-α (TNF-α), and IL-1β. The cytoplasmic NLRP3 inflammasome assembles, recruits apoptosis-associated speck-like protein containing a CARD (ASC) and caspase-1, catalyzes the maturation of pro-IL-1β and pro-IL-18 to promote their secretion, and mediates pyroptosis/pyroptosis-like release via GSDMD. The AIM2 inflammasome can also be activated by mtDNA, facilitating the release of IL-1β and IL-18. Right section—downstream tissue/cellular effects and plaque evolution. The aforementioned mtDNA-related cGAS–STING pathway, TLR9, NLRP3/AIM2 inflammasomes, and the production of associated pro-inflammatory cytokines induce systemic and local inflammatory responses: vascular ECs are activated and upregulate adhesion molecules, including VCAM-1 and intercellular adhesion molecule-1 (ICAM-1), promoting monocyte/leukocyte adhesion and infiltration; the inflammatory microenvironment drives macrophage polarization toward the pro-inflammatory M1 phenotype and accelerates foam cell formation; VSMC proliferation is also induced; collectively, these changes drive atherosclerotic plaque growth, lipid core accumulation, and structural instability (plaque progression and instability). This figure presents a sequential cascade of events: starting from mitochondrial dynamics and metabolic/Ca²⁺ dysregulation, progressing through the disruption of mitochondrial membrane integrity and release of contents (mtDNA, cardiolipin, ROS, etc.), activating multiple innate immune sensors (cGAS–STING, TLR9, NLRP3 inflammasome, AIM2), and ultimately leading to endothelial activation, inflammatory macrophage polarization, foam cell formation, and VSMC proliferation through changes in cytokines and cellular behaviors (e.g. IL-1β, IL-18, IL-6, TNF-α, Type I IFN), synergistically promoting the development and destabilization of atherosclerosis. The image was generated with full licensed BioRender.com
